ZntR regulon
Photobacterium profundum SS9, RegPrecise 3

Biological process: Zinc resistance
Effector: Zinc ion, (Zn2+)
Regulator family: MerR
Regulator locus tag: PBPRA3418
Regulog: ZntR - Vibrionales
Regulator type: Transcription factor
Regulation mode: activator
Size: 1 genes in 1 operons
Method: comparative genomics reconstruction; positions are relative to the first gene's start codon

Regulated operons:
- zntA. Site: ACCTTGGATTTAACTCCAAGGT at -89 (score 6.6). Genes: zntA (PBPRA1220): Lead, cadmium, zinc and mercury transporting ATPase (EC 3.6.3.3) (EC 3.6.3.5).
